Category: Aprosodia
Organism: Homo sapiens
Source: DisGeNet, disease

Members (3):
- GRIN2A, MFSD2A, TTPA